tauromuricholic acid
Rattus norvegicus, Comparative Toxicogenomics Database, MeSH C037351

Tauromuricholic acid results in increased expression of protein:
- Abcb11, Abcc2, Abcc3, Slc10a2 (PMID 11672435)

Interactions in context:
- tauromuricholic acid results in increased expression of and results in increased activity of ABCB11 protein (PMID 12644037)
- tauromuricholic acid results in increased expression of and results in increased activity of ABCC2 protein (PMID 12644037)

Effects on cell and tissue processes:
- [Cholic Acid affects bile acid metabolic process] which results in decreased abundance of tauromuricholic acid, in Ileum, Intestinal Mucosa (PMID 35584729)
